MNXR100931: 2-keto-3deoxy-D-glycero-D-galactononic acid phosphohydrolase

Reaction: 2-keto-3-deoxy-D-glycero-D-galactononic acid (MNXM730859) + phosphate (MNXM9) = 2-keto-3-deoxy-D-glycero-D-galactononic acid 9-phosphate (MNXM9850) + H2O (WATER)
Mass and charge balanced.

The same reaction in each source database:
- BiGG KDNH (2-keto-3deoxy-D-glycero-D-galactononic acid phosphohydrolase): Phosphate + 2-keto-3-deoxy-D-glycero-D-galactononic acid = H2O H2O + 2-keto-3-deoxy-D-glycero-D-galactononic acid 9-phosphate
- VMH KDNH: Water + 2-keto-3-deoxy-D-glycero-D-galactononic acid 9-phosphate => hydrogenphosphate + 2-keto-3-deoxy-D-glycero-D-galactononic acid
